Source: MetaCyc pathway diagram

Processes:
1. tyr + O2 + a reduced [NADPH-hemoprotein reductase] => H+ + H2O + an oxidized [NADPH-hemoprotein reductase] + N-hydroxy-L-tyrosine
2. N-hydroxy-L-tyrosine + O2 + a reduced [NADPH-hemoprotein reductase] => H2O + N,N-dihydroxy-L-tyrosine + an oxidized [NADPH-hemoprotein reductase]
3. H+ + N,N-dihydroxy-L-tyrosine => H2O + CO2 + (E)-(4-hydroxyphenyl)acetaldehyde oxime
4. (E)-(4-hydroxyphenyl)acetaldehyde oxime => (Z)-[(4-hydroxyphenyl)acetaldehyde oxime]
5. (Z)-[(4-hydroxyphenyl)acetaldehyde oxime] => (4-hydroxyphenyl)acetonitrile + H2O
6. O2 + a reduced [NADPH-hemoprotein reductase] + (4-hydroxyphenyl)acetonitrile => an oxidized [NADPH-hemoprotein reductase] + (R)-4-hydroxymandelonitrile + H2O
7. (R)-4-hydroxymandelonitrile + UDP-α-D-glucose => UDP + H+ + taxiphyllin
   catalysed by: UDPG: 3,4-dihydroxymandelonitrile glucosyltransferase [multifunctional]

Pathway name: taxiphyllin biosynthesis

Identifier: PWY-7088
